SSR 69071
Homo sapiens, Comparative Toxicogenomics Database, MeSH C474251

SSR 69071 results in decreased activity of protein:
- DIO2, DIO3 (PMID 30561685)
